A compound

Properties:
* Formula: C23H18O8
* Exact mass: 422.1002
* Mol weight: 422.38

Reactions:
* Tetracenomycin E + S-Adenosyl-L-methionine <=> this compound + S-Adenosyl-L-homocysteine (R06703, EC 2.1.1.-)
* this compound + 2 Oxygen + H2O + 2 NADPH + 2 H+ <=> Tetracenomycin C + 2 NADP+ + 2 H2O (R06704, EC 1.14.13.200)
* this compound <=> Tetracenomycin X (R06714)

Pathways:
* Biosynthesis of type II polyketide products (map01057)
* Metabolic pathways (map01100)
* Biosynthesis of secondary metabolites (map01110)

Modules:
* Tetracenomycin C/8-demethyltetracenomycin C biosynthesis, tetracenomycin F2 => tetracenomycin C/8-demethyltetracenomycin C (M00783)

Classification:
* Lipids > PK  Polyketides > PK13 Aromatic polyketides > PK1312 Other aromatic polyketides

Name of this compound: Tetracenomycin A2
KEGG compound C12371

Cross-references:
* CAS: 82277-62-1
* PubChem: 582761
* NIKKAJI: J248.138C
